Organism: Pseudomonas aeruginosa PAO1
Location: Cytoplasmic
General function: regulation of transcription, DNA-templated, phosphorelay signal transduction system
Specific function: DNA binding, sequence-specific DNA binding transcription factor activity

Protein: two-component response regulator, AgtR (agtR, PA0601)